Escherichia coli K-12 MG1655: enzymatic reactions outside pathways, EC 5.6

Source: EcoCyc

Reactions:
- a DNA:RNA duplex + ATP + H2O => a single stranded DNA + a double-stranded RNA + ADP + phosphate (EC 5.6.2; RXN0-7388)
   enzyme: ATP-dependent helicase, encoded by lhr (b1653); evidence: experimental, PMID 33744958
- a double stranded DNA + ATP => a negatively supercoiled DNA + ADP + phosphate (EC 5.6.2.2; 5.99.1.3-RXN)
   enzyme: gyrase, encoded by gyrB (b3699) + gyrA (b2231); cofactors: Mg2+; inhibited by albicidin; Km ATP 300 µM; evidence: experimental, PMID 186775
- ATP + H2O + a supercoiled duplex DNA => ADP + phosphate + H+ + 2 single stranded DNA (EC 5.6.2.4; RXN-11135)
   enzyme: DNA 3'-5' helicase, encoded by uvrD (b3813); evidence: experimental, PMID 6135974, 2942537
   enzyme: Rep helicase, encoded by rep (b3778); activated by Mg2+; evidence: experimental, PMID 383240, 147874, 221901
   enzyme: DNA helicase, encoded by helD (b0962); cofactors: Mg2+; Km ATP 224 µM; evidence: experimental, PMID 2822720, 1321715, 16442499. Note: HelD efficiently catalyzes the unwinding of a short, 71 bp partial duplex substrate, but does not appear to catalyze a processive unwinding reaction in vitro. Mg2+ concentrations above 1-2 mM inhibit the helicase activity, but not the ATPase activity of the enzyme [PMID 1321715].
   enzyme: 3' to 5' ATP-dependent DNA helicase, encoded by recB (b2820); evidence: experimental, PMID 1311326
   enzyme: ATP-dependent 3' → 5" helicase, encoded by recQ (b3822); cofactors: Mg2+; Km a supercoiled duplex DNA 0.7 µM; evidence: experimental, PMID 2164680
- a supercoiled duplex DNA + ATP + H2O => ADP + phosphate + 2 single stranded DNA (EC 5.6.2.3; RXN0-4261)
   enzyme: ATP-dependent 5' → 3' helicase, encoded by dinG (b0799); cofactors: [4Fe-4S] iron-sulfur cluster; evidence: experimental, PMID 12748189
   enzyme: ATP-dependent 5' → 3' helicase, encoded by yoaA (b1808); cofactors: [4Fe-4S] iron-sulfur cluster; evidence: computational, experimental, PMID 36509145, 26544712
   enzyme: helicase, encoded by dnaB (b4052); evidence: experimental, PMID 3007474
   enzyme: 5' to 3' ATP-dependent DNA helicase, encoded by recD (b2819); evidence: experimental, PMID 12815438
- a negatively supercoiled DNA => a relaxed DNA (EC 5.6.2.1; 5.99.1.2-RXN)
   enzyme: topoisomerase, encoded by topB (b1763); cofactors: Mg2+, K+; inhibited by a single stranded DNA; evidence: experimental, PMID 6326814, 2843517, 2553698, 7559540, 22923519. Note: Single-molecule assays comparing the activities of Topo I and Topo III were performed by [PMID 22923519].
   enzyme: topoisomerase, encoded by topA (b1274); evidence: experimental, PMID 10504732
- wound RNA + ATP + H2O => an unwound RNA + ADP + phosphate + H+ (EC 5.6.2; RXN-11109)
   enzyme: RNA helicase, encoded by dbpA (b1343); Km ATP 289 µM, ATP 293 µM; kcat ATP 2.11667 /s; evidence: experimental, PMID 15910005, 20160110, 26755693
   enzyme: ATP-dependent RNA helicase, encoded by srmB (b2576); evidence: experimental, PMID 15196029
   enzyme: ATP-dependent RNA helicase, encoded by rhlE (b0797); evidence: experimental, PMID 15196029, 18165229, 20166751
   enzyme: RNA helicase, encoded by rhlB (b3780); cofactors: Mg2+; evidence: experimental, PMID 8610017, 12181321. Note: When a degradosome preparation was incubated with purified anti-RhlB antibody, ATP-dependent degradation of an RNA substrate containing a stable stem-loop structure was inhibited, suggesting that RhlB has a helicase activity that unwinds RNA and allows its degradation by PNPase [PMID 8610017].  Assay methods for DEAD-box RNA helicases have been described [PMID 19161844].
   enzyme: ATP-dependent 3'→5' RNA helicase, encoded by hrpA (b1413); evidence: experimental, PMID 34290142. Note: The intrinsic ATPase activity of the enzyme is stimulated by the presence of single-stranded RNA [PMID 34290142].
   enzyme: ATP-dependent RNA helicase, encoded by deaD (b3162); evidence: experimental, PMID 15196029, 29107486
